Reaction: L-Galactono-1,4-lactone + 1,4-Benzoquinone <-> L-Ascorbate + Hydroquinone (SABIO-RK)

Arabidopsis thaliana: L-galactonolactone dehydrogenase (EC 1.3.2.3).
  - 1,4-Benzoquinone + L-Galactono-1,4-lactone => L-Ascorbate + Hydroquinone; recombinant; pH 8.8, 25 °C; concentration(1,4-Benzoquinone) 1e-05 to 0.0023 M, Km(1,4-Benzoquinone) 0.00028 ± 5e-05 M, kcat 108 ± 12 s^-1, kcat/Km(1,4-Benzoquinone) 3.9e+05 M^-1 s^-1, concentration(L-Galactono-1,4-lactone) 0.001 M